A drug group

This drug group is Noscapine.
KEGG drug group DG01077

## Members
* D01036  Noscapine (JP18/USP/INN)
* D02172  Noscapine hydrochloride hydrate (JP18)

## Comment
* ATC code: R05DA07
